fumarate hydratase (class II) (EC 4.2.1.2): catalytic mechanism

Fumarase catalyses the reversible stereospecific hydration/dehydration of fumarate to L-malate during Kreb's cycle. Fumarase C is a member of the class II enzymes, a family which also includes aspartase, adenylosuccinate lyase and arginosuccinate, with high sequence similarity among its members. Fumarse C differs from the class I fumarase A and B enzymes in its lack of an apparent iron sulphur cluster.
Reference protein: Fumarate hydratase class II, fumC (P05042) of Escherichia coli (strain K12)
Reaction: (S)-malate(2-) (CHEBI:15589) => fumarate(2-) (CHEBI:29806) + water (CHEBI:15377)

Catalytic residues:
- Ser318 (Ser318 in PDB 1fuq chain B, CATH 1.20.200.10): proton donor
- His188 (His188 in PDB 1fuq chain A, CATH 1.20.200.10): electrostatic stabiliser, proton acceptor
- Lys324 (Lys324 in PDB 1fuq chain B, CATH 1.20.200.10): electrostatic stabiliser
- Glu331 (Glu331 in PDB 1fuq chain B, CATH 1.20.200.10): increase basicity

Mechanism proposal 1 (rating 2 of 3): The catalytic site is formed from residues which span three of the four enzyme subunits. In the direction of fumarate formation, a catalytic base, His188 (A) first activates a water molecule towards abstracting the C3 proton of the malate substrate. This generates an unstable carbanion which rearranges to the aci-carboxylate intermediate with concomitant proton donation to the enzyme, leaving the enzyme in a doubly protonated state. The catalytic Ser318 then acts as a general acid to a departing OH group from the C2 position, resulting in the loss of water and the formation of fumarate. The 'sticky' proton left on the enzyme is displaced by the binding of another malate molecule.
Step 1. His188 activates a water molecule which abstracts a proton from C3 of malate. Glu331 acts to increase the basicity of His188. A carboanion is formed which is stabilized by Lys324.
Step 2. The negative charge of the carboanion is delocalized to the carbonyl oxygen.
Step 3. Water is eliminated from C2 in an overall E1CB reaction with Ser318 acting as an acid protonating the hydroxyl.
Chemical components: overall product formed, charge delocalisation, overall reactant used, proton transfer, intramolecular elimination
References: Crystallographic Studies of the Catalytic and a Second Site in Fumarase C fromEscherichia coli†,‡ (PMID:8909293); Conformational changes upon ligand binding in the essential class II fumarase Rv1098c from Mycobacterium tuberculosis. (PMID:22561013)
